References for The Pyocin R2 Phage P2 Tail Fiber Protein (Pyocin R2) Family (TC 9.A.33)

Nakayama, K., K. Takashima, H. Ishihara, T. Shinomiya, M. Kageyama, S. Kanaya, M. Ohnishi, T. Murata, H. Mori, and T. Hayashi. (2000). The R-type pyocin of Pseudomonas aeruginosa is related to P2 phage, and the F-type is related to lambda phage. Mol. Microbiol. 38: 213-231.